Pathway interactions regulating midgut patterning
A regulatory network controls nephrocan expression and midgut patterning. Juan Hou, et al. Development. 2014 Oct;141(19):3772-3781. PMC4197584, F7

Pathway interactions regulating midgut patterning. During gastrulation, Nodal establishes a morphogen gradient to specify nascent endoderm from primitive streak. The Foxh1-mediated high Nodal signal (H) is crucial for foregut patterning and the establishment of foregut-midgut boundary; medium/low (M/L) amount of Nodal enhances Nepn expression. The expression of Sox17 restricts Nepn expression domain to the DE. RA is secreted from the adjacent mesoderm and diffuses to the endoderm to further restrict Nepn expression in the midgut region. Higher RA signaling facilitates the expansion of Nepn expression domain posteriorly.

Candidate Homo sapiens genes, from OCR of the figure and alias matching: NODAL, SOX17, FOXH1
Candidate Mus musculus genes, from OCR of the figure and alias matching: Nodal, Nepn, Sox17, Foxh1
